nocacyclomycin A, nocacyclomycin B, nocacyclomycin C, nocacyclomycin D and 4 more biosynthetic gene cluster from Nocardia sungurluensis YINM00009 (MIBiG BGC0003320)

Organism: Nocardia sungurluensis YINM00009 (NCBI taxon 1821)
Biosynthetic class: NRPS
Locus: PV769027. Evidence linking the locus to the compound: Correlation of genomic and metabolomic data [doi:10.1021/acs.jnatprod.5c01199]; Homology-based prediction [doi:10.1021/acs.jnatprod.5c01199]
Annotation: completeness unknown, quality questionable.

Compounds
- nocacyclomycin A: C55H90N8O9, 1006.6830 Da; SMILES CC(C)C[C@H](NC1=O)C(O[C@@H]([C@@H](C(N[C@H](C)C(N[C@H](C(N[C@@H](CC(C)C)C(N[C@@H](C(C)C)C(N[C@H]1CC2=CNC3=C2C=CC=C3)=O)=O)=O)CC(C)C)=O)=O)NC(CCCCCCCCCCCCC)=O)C)=O; structure evidence: NMR [doi:10.1021/acs.jnatprod.5c01199]; MS/MS [doi:10.1021/acs.jnatprod.5c01199]; Other (SC-XRD) [doi:10.1021/acs.jnatprod.5c01199]; Other (Marfey's analysis) [doi:10.1021/acs.jnatprod.5c01199]
- nocacyclomycin B: C57H94N8O9, 1034.7139 Da; SMILES CC(C)C[C@H](NC1=O)C(O[C@@H]([C@@H](C(N[C@H](C)C(N[C@H](C(N[C@@H](CC(C)C)C(N[C@@H](C(C)C)C(N[C@H]1CC2=CNC3=C2C=CC=C3)=O)=O)=O)CC(C)C)=O)=O)NC(CCCCCCCCCCCCCCC)=O)C)=O; structure evidence: NMR [doi:10.1021/acs.jnatprod.5c01199]; MS/MS [doi:10.1021/acs.jnatprod.5c01199]; Other (SC-XRD) [doi:10.1021/acs.jnatprod.5c01199]; Other (Marfey's analysis) [doi:10.1021/acs.jnatprod.5c01199]
- nocacyclomycin C: C56H92N8O9, 1020.6981 Da; SMILES CC(C)C[C@H](NC1=O)C(O[C@@H]([C@@H](C(N[C@H](C)C(N[C@H](C(N[C@@H](CC(C)C)C(N[C@@H](CC(C)C)C(N[C@H]1CC2=CNC3=C2C=CC=C3)=O)=O)=O)CC(C)C)=O)=O)NC(CCCCCCCCCCCCC)=O)C)=O; structure evidence: NMR [doi:10.1021/acs.jnatprod.5c01199]; MS/MS [doi:10.1021/acs.jnatprod.5c01199]; Other (Marfey's analysis) [doi:10.1021/acs.jnatprod.5c01199]
- nocacyclomycin D: C58H96N8O9, 1048.7294 Da; SMILES CC(C)C[C@H](NC1=O)C(O[C@@H]([C@@H](C(N[C@H](C)C(N[C@H](C(N[C@@H](CC(C)C)C(N[C@@H](CC(C)C)C(N[C@H]1CC2=CNC3=C2C=CC=C3)=O)=O)=O)CC(C)C)=O)=O)NC(CCCCCCCCCCCCCCC)=O)C)=O; structure evidence: NMR [doi:10.1021/acs.jnatprod.5c01199]; MS/MS [doi:10.1021/acs.jnatprod.5c01199]; Other (Marfey's analysis) [doi:10.1021/acs.jnatprod.5c01199]
- nocacyclomycin E: C54H91N7O9, 981.6872 Da; SMILES CC(C)C[C@H](NC1=O)C(O[C@@H]([C@@H](C(N[C@H](C)C(N[C@H](C(N[C@@H](CC(C)C)C(N[C@@H](CC(C)C)C(N[C@H]1CC2=CC=CC=C2)=O)=O)=O)CC(C)C)=O)=O)NC(CCCCCCCCCCCCC)=O)C)=O; bioactivity: Cytotoxicity (tested, not observed); structure evidence: NMR [doi:10.1021/acs.jnatprod.5c01199]; MS/MS [doi:10.1021/acs.jnatprod.5c01199]
- nocacyclomycin F: C56H95N7O9, 1009.7182 Da; SMILES CC(C)C[C@H](NC1=O)C(O[C@@H]([C@@H](C(N[C@H](C)C(N[C@H](C(N[C@@H](CC(C)C)C(N[C@@H](CC(C)C)C(N[C@H]1CC2=CC=CC=C2)=O)=O)=O)CC(C)C)=O)=O)NC(CCCCCCCCCCCCCCC)=O)C)=O; structure evidence: NMR [doi:10.1021/acs.jnatprod.5c01199]; MS/MS [doi:10.1021/acs.jnatprod.5c01199]; Other (Marfey's analysis) [doi:10.1021/acs.jnatprod.5c01199]
- nocacyclomycin G: C53H89N7O9, 967.6717 Da; SMILES CC(C)C[C@H](NC1=O)C(O[C@@H]([C@@H](C(N[C@H](C)C(N[C@H](C(N[C@@H](CC(C)C)C(N[C@@H](C(C)C)C(N[C@H]1CC2=CC=CC=C2)=O)=O)=O)CC(C)C)=O)=O)NC(CCCCCCCCCCCCC)=O)C)=O; bioactivity: Cytotoxicity (tested, not observed); structure evidence: NMR [doi:10.1021/acs.jnatprod.5c01199]; MS/MS [doi:10.1021/acs.jnatprod.5c01199]; Other (Marfey's analysis) [doi:10.1021/acs.jnatprod.5c01199]
- nocacyclomycin H: C55H93N7O9, 995.7030 Da; SMILES CC(C)C[C@H](NC1=O)C(O[C@@H]([C@@H](C(N[C@H](C)C(N[C@H](C(N[C@@H](CC(C)C)C(N[C@@H](C(C)C)C(N[C@H]1CC2=CC=CC=C2)=O)=O)=O)CC(C)C)=O)=O)NC(CCCCCCCCCCCCCCC)=O)C)=O; structure evidence: NMR [doi:10.1021/acs.jnatprod.5c01199]; MS/MS [doi:10.1021/acs.jnatprod.5c01199]; Other (Marfey's analysis) [doi:10.1021/acs.jnatprod.5c01199]

References: doi:10.1021/acs.jnatprod.5c01199